OptFlux repository model iHZ565: Porphyrin and Chlorophyll Metabolism
Organism: Sinorhizobium meliloti 1021
21 reactions and 19 genes.

- 5,6-Dimethylbenzimidazole + Nicotinate D-ribonucleotide → N1-(5-Phospho-alpha-D-ribosyl)-5,6-dimethylbenzimidazole + H+ + Nicotinate in the cytosol. Nicotinate-nucleotide dimethylbenzimidazole phosphoribosyltransferase (EC 2.4.2.21), encoded by SMc04214.
- N1-(5-Phospho-alpha-D-ribosyl)-5,6-dimethylbenzimidazole + H2O → Phosphate + N1-(alpha-D-ribosyl)-5,6-dimethylbenzimidazole in the cytosol. alpha-ribazole 5-phosphate phosphatase (EC 3.1.3.73), encoded by SMc04281.
- Adenosine-GDP-cobinamide + N1-(alpha-D-ribosyl)-5,6-dimethylbenzimidazole → Adenosylcobalamin + GMP + H+ in the cytosol. Adenosylcobalamin 5'-phosphate synthase (EC 2.7.8.26), encoded by SMc04215.
- ATP + Cob(I)alamin + H+ ⇌ Adenosylcobalamin + Diphosphate + Phosphate in the cytosol. cob(I)alamin adenosyltransferase (EC 2.5.1.17), no gene assigned.
- ATP + Cobinamide + H+ ⇌ Adenosyl cobinamide + Diphosphate + Phosphate in the cytosol. Cobinamide adenyltransferase (EC 2.5.1.17), encoded by SMc04302.
- Adenosyl cobinamide + ATP → Adenosyl cobinamide phosphate + ADP + H+ in the cytosol. Adenosyl cobinamide kinase (EC 2.7.1.156), encoded by SMc04305.
- Adenosyl cobinamide phosphate + GTP + H+ → Adenosine-GDP-cobinamide + Diphosphate in the cytosol. Adenosyl cobinamide phosphate guanyltransferase (EC 2.7.1.156), encoded by SMc04305.
- L-Glutamyl-tRNA(Glu) + H+ + NADPH → L-Glutamate 1-semialdehyde + NADP+ + tRNA(Glu) in the cytosol. glutamyl-tRNA reductase (EC 1.2.1.70), encoded by SMc00727.
- L-Glutamate 1-semialdehyde → 5-Amino-4-oxopentanoate in the cytosol. glutamate-1-semialdehyde aminotransferase (EC 5.4.3.8), encoded by SMa0956.
- 2 5-Amino-4-oxopentanoate → H+ + 2 H2O + Porphobilinogen in the cytosol. porphobilinogen synthase (EC 4.2.1.24), encoded by SMc01766.
- H2O + 4 Porphobilinogen → Hydroxymethylbilane + 4 Ammonium in the cytosol. hydroxymethylbilane synthase (EC 2.5.1.61), encoded by SMc03231.
- Hydroxymethylbilane → H2O + Uroporphyrinogen III in the cytosol. uroporphyrinogen-III synthase (EC 4.2.1.75), encoded by SMc03232.
- 4 H+ + Uroporphyrinogen III → 4 CO2 + Coproporphyrinogen III in the cytosol. uroporphyrinogen decarboxylase (uroporphyrinogen III) (EC 4.1.1.37), encoded by SMc02794.
- Coproporphyrinogen III + 2 H+ + O2 → 2 CO2 + 2 H2O + Protoporphyrinogen IX in the cytosol. coproporphyrinogen oxidase (O2 required) (EC 1.3.3.3), encoded by (SMc00180) and ((SMa1266) or (SMc01147)).
- 1.5 O2 + Protoporphyrinogen IX → 3 H2O + Protoporphyrin in the cytosol. protoporphyrinogen oxidase (aerobic) (EC 1.3.3.4), encoded by SMc00808.
- Fe2+ + Protoporphyrin → 2 H+ + Protoheme in the cytosol. ferrochelatase (EC 4.99.1.1), encoded by SMc04019.
- Farnesyl diphosphate + H2O + Protoheme → HemeO + Diphosphate in the cytosol. Heme O synthase (EC 2.5.1.-), encoded by SMc00450.
- 2 S-Adenosyl-L-methionine + Uroporphyrinogen III → 2 S-Adenosyl-L-homocysteine + dihydrosirohydrochlorin + H+ in the cytosol. uroporphyrinogen methyltransferase (EC 2.1.1.107), encoded by (SMc01053) or (SMc04284).
- dihydrosirohydrochlorin + NAD+ → H+ + NADH + sirohydrochlorin in the cytosol. sirohydrochlorin dehydrogenase (NAD) (EC 1.3.1.76), encoded by SMc01053.
- Fe2+ + sirohydrochlorin → 3 H+ + Siroheme in the cytosol. sirohydrochlorin ferrochetalase (EC 4.99.1.4), encoded by SMc01053.
- ATP [cytosol] + Cob(I)alamin [extra_organism] + H2O [cytosol] → ADP [cytosol] + Cob(I)alamin [cytosol] + H+ [cytosol] + Phosphate [cytosol]. Cob(1)alamin transport via ABC system (EC 3.6.3.33), no gene assigned.

Genes: SMc04305, SMc04214, SMc02794, SMc00180, SMa1266, SMc01147, SMc04302, SMc04215, SMc04019, SMc00808, SMc04281, SMc00450, SMc00727, SMc01766, SMa0956, SMc01053, SMc03232, SMc04284, SMc03231